Relations of Homo sapiens CCDC25 in Comparative Toxicogenomics Database, through Pathway Commons
This database curates links between chemicals and genes. Its gene-to-gene pairs are inferred by rule, often only because both genes are linked to the same chemical, so the cited papers may not show a direct effect.

CCDC25 has its expression controlled by ESR1 [PMID 20884965]; NOG [PMID 27188386].
CCDC25 is affected by 2-methylcholine [PMID 21179406]; Arsenic [PMID 25304211]; CH-223191 [PMID 28655636]; FR900359 [PMID 37730182]; Lactic Acid [PMID 30851411]; aflatoxin B1 [PMID 27153756]; all-trans-retinoic acid [PMID 33167477]; benzo[a]pyrene [PMID 27901495]; cadmium dichloride [PMID 21457566, 33453195]; cobalt dichloride [PMID 19320972]; copper(II) sulfate [PMID 19549813]; cyclosporin A [PMID 20106945]; dicrotophos [PMID 28302478]; dorsomorphin [PMID 27188386]; genistein [PMID 20884965]; tert-butyl hydroperoxide [PMID 15336504]; urethane [PMID 28818685]; valproic acid [PMID 23179753, 25979313, 26272509, 27188386, 28001369].